THI5 (SGD:S000001836)
Organism: Saccharomyces cerevisiae S288C
Type: Gene Ontology causal activity model

Annotated activities:
- THI5 acts in thiamine biosynthetic process [genetic interaction: PMID 12777485]
Other statements:
- THI5 has no recorded location [no data found: GO_REF:0000015]